CMP-2-aminoethylphosphonate (Homo sapiens): relations recorded in Recon X
The pairs below are inferred automatically from reactions and complexes. Any citations are for those, not for the pair itself.

CMP-2-aminoethylphosphonate is produced from (2-aminoethyl)phosphonic acid; CTP(4-).